Source: MiMeDB, the Microbial Metabolites Database

Reactions (main precursor => main product):
Malonyl-CoA => Carbon dioxide; enzyme: Non-reducing polyketide synthase pkgA; found in 1 microbe; source RHEA
Malonyl-CoA => S-Adenosylhomocysteine; enzyme: Non-reducing polyketide synthase pkdA; found in 1 microbe; source RHEA
Malonyl-CoA => S-Adenosylhomocysteine; enzyme: Non-reducing polyketide synthase dbaI; found in 1 microbe; source RHEA
Malonyl-CoA => S-Adenosylhomocysteine; enzyme: Iterative polyketide synthase afoE; found in 1 microbe; source RHEA
Malonyl-CoA => Orsellinaldehyde; enzyme: Non-reducing polyketide synthase pkfA; found in 1 microbe; source RHEA
Malonyl-CoA => 2,4-dihydroxy-6-[(3E,5E,7E)-2-oxonona-3,5,7-trienyl]benzaldehyde; enzyme: Non-reducing polyketide synthase pkhA; found in 1 microbe; source RHEA
Malonyl-CoA => S-Adenosylhomocysteine; enzyme: Non-reducing polyketide synthase pkiA; found in 1 microbe; source RHEA
Malonyl-CoA => S-Adenosylhomocysteine; enzyme: Hybrid PKS-NRPS synthetase iccA; found in 2 microbes; source RHEA
Guanosine diphosphate mannose => Guanosine diphosphate; enzyme: Mannosyl phosphorylinositol ceramide synthase SUR1; found in 2 microbes, among them Saccharomyces cerevisiae; source RHEA
Malonyl-CoA => 6-hydroxymellein; enzyme: 6-hydroxymellein synthase cdmE; found in 1 microbe; source RHEA
Malonyl-CoA => 6-hydroxymellein; enzyme: 6-hydroxymellein synthase cdmE; found in 1 microbe, among them Talaromyces verruculosus; source RHEA
L-Histidine => Malonic semialdehyde; enzyme: 4-amino-5-hydroxymethyl-2-methylpyrimidine phosphate synthase; found in 10 microbes, among them Legionella pneumophila, Candida albicans, Uromyces viciae-fabae, Schizosaccharomyces pombe, Aspergillus parasiticus, Saccharomyces cerevisiae; source RHEA
S-Adenosylmethionine => S-Adenosylhomocysteine; enzyme: Trimethylguanosine synthase; found in 2 microbes, among them Schizosaccharomyces pombe, Saccharomyces cerevisiae; source RHEA
Glutaryl-CoA => Carbon dioxide; enzyme: 3-oxopimeloyl-[acyl-carrier-protein] synthase; found in 4 microbes, among them marinus, Brucella abortus, Agrobacterium tumefaciens, Mesorhizobium loti; source RHEA
CDPglucose => Uridine 5'-diphosphate; enzyme: Sucrose synthase; found in 5 microbes, among them Acidithiobacillus caldus, Denitrovibrio acetiphilus, Melioribacter roseus, Nitrosomonas europaea, Thermosynechococcus elongatus; source RHEA
ADP-alpha-D-glucose => Sucrose; enzyme: Sucrose synthase; found in 5 microbes, among them Acidithiobacillus caldus, Denitrovibrio acetiphilus, Melioribacter roseus, Nitrosomonas europaea, Thermosynechococcus elongatus; source RHEA
GDP-alpha-D-glucose => Guanosine 3',5'-bis(diphosphate); enzyme: Sucrose synthase; found in 5 microbes, among them Acidithiobacillus caldus, Denitrovibrio acetiphilus, Melioribacter roseus, Nitrosomonas europaea, Thermosynechococcus elongatus; source RHEA
UDP-alpha-D-glucose => Uridine 5'-diphosphate; enzyme: Sucrose synthase; found in 5 microbes; source RHEA
(2R)-3-phosphoglyceric acid => (2R)-2-O-(alpha-D-glucopyranosyl)-3-phospho-glyceric acid; enzyme: Glucosyl-3-phosphoglycerate synthase; found in 8 microbes, among them Methanococcoides burtonii, Mycobacterium smegmatis, Petrotoga mobilis, Persephonella marina, Mycobacterium tuberculosis, Mycobacterium avium, Mycobacterium bovis; source RHEA
(2R)-3-phosphoglyceric acid => (2R)-2-O-(alpha-D-glucopyranosyl)-3-phospho-glyceric acid; enzyme: Glucosyl-3-phosphoglycerate synthase; found in 6 microbes, among them Mycobacterium smegmatis, Petrotoga mobilis, Mycobacterium tuberculosis, Mycobacterium avium, Mycobacterium bovis; source RHEA
CDPglucose => Uridine 5'-diphosphate; enzyme: Trehalose synthase; found in 4 microbes, among them Pyrococcus horikoshii, Thermococcus litoralis, Pyrococcus furiosus, Rubrobacter xylanophilus; source RHEA
ADP-alpha-D-glucose => Trehalose; enzyme: Trehalose synthase; found in 4 microbes, among them Pyrococcus horikoshii, Thermococcus litoralis, Pyrococcus furiosus, Rubrobacter xylanophilus; source RHEA
GDP-alpha-D-glucose => Guanosine 3',5'-bis(diphosphate); enzyme: Trehalose synthase; found in 4 microbes, among them Pyrococcus horikoshii, Thermococcus litoralis, Pyrococcus furiosus, Rubrobacter xylanophilus; source RHEA
UDP-alpha-D-glucose => Uridine 5'-diphosphate; enzyme: Trehalose synthase; found in 4 microbes, among them Pyrococcus horikoshii, Thermococcus litoralis, Pyrococcus furiosus, Rubrobacter xylanophilus; source RHEA

Reaction type: Synthesis